Complex: RDH5-RGR-RPE65 complex
Organism: Bos taurus
Source: CORUM 5.0

Subunits:
- RDH5
- RGR
- RPE65